Insight Into the Multiple Branches Traits of a Mutant in Larix olgensis by Morphological, Cytological, and Transcriptional Analyses
Insight Into the Multiple Branches Traits of a Mutant in Larix olgensis by Morphological, Cytological, and Transcriptional Analyses. Kewei Cai, et al. Front Plant Sci. 2021;12:787661. PMC8724527, F6

Expression profiles of DEGs associated with abscisic acid (ABA). (A) Biosynthetic and signal transduction pathways of ABA. Pathway was constructed based on the KEGG pathway and literary references. ZEP, zeaxanthin epoxidase; NSY, neoxanthin synthase; VDE, violaxanthin de-epoxidase; ABA, xanthoxin dehydrogenase; NCED, 9-cis-epoxycarotenoid dioxygenase; AAO, abscisic-aldehyde oxidase; PYL, pyrabactin-resistance1-like; PP2C, protein phosphatase type 2C; SnRK, serine/threonine-protein kinase; ABF, ABA responsive element binding factor. (B) Heat map of relative expression levels of DEGs involved in ABA biosynthetic and signal transduction pathways, including ZEP, NCED, AAO, PP2C, and SnRK family. Color scale represents the gene expression level.
